pectinesterase
Rhea reaction RHEA:22380

Enzyme classification: EC 3.1.1.11, pectinesterase
Equation: [(1->4)-alpha-D-galacturonosyl methyl ester](n) + n H2O = [(1->4)-alpha-D-galacturonosyl](n) + n methanol + n H(+)
Left side:
- [(1->4)-alpha-D-galacturonosyl methyl ester](n): POLYMER:14573; formula H2O(C7H10O6)n, charge (0)(0)n; polymer of CHEBI:140522
- n x H2O [water]: CHEBI:15377; formula H2O, charge 0; SMILES O
Right side:
- [(1->4)-alpha-D-galacturonosyl](n): POLYMER:14570; formula H2O(C6H7O6)n, charge (0)(-1)n; polymer of CHEBI:140523
- n x methanol: CHEBI:17790; formula CH4O, charge 0; SMILES CO
- n x H(+) [hydron]: CHEBI:15378; formula H, charge 1; SMILES [H+]
Status: approved, chemically balanced.
Gene Ontology function: GO:0030599 pectinesterase activity
Cross-references: MetaCyc RXN-19782; MetaCyc RXN-2102; KEGG R02362

Enzymes curated in Swiss-Prot (104 proteins, 31 organisms):
- Actinidia deliciosa (Kiwi): Pectinesterase (P85076; experimental; PMID:17932919)
- Arabidopsis thaliana (Mouse-ear cress): PME52, Putative pectinesterase 52 (O04953); PME17, Probable pectinesterase/pectinesterase inhibitor 17 (O22149); PME20, Probable pectinesterase/pectinesterase inhibitor 20 (O22256); PME8, Probable pectinesterase 8 (O23038); PME43, Putative pectinesterase/pectinesterase inhibitor 43 (O23447); PME12, Probable pectinesterase/pectinesterase inhibitor 12 (O48711); PME3, Pectinesterase/pectinesterase inhibitor 3 (O49006; physiological direction left-to-right; experimental; PMID:26183897); PME6, Probable pectinesterase/pectinesterase inhibitor 6 (O49298); PME10, Putative pectinesterase 10 (O64479); PME4, Pectinesterase 4 (O80722); PME40, Probable pectinesterase/pectinesterase inhibitor 40 (O81301); PME38, Putative pectinesterase/pectinesterase inhibitor 38 (O81320); PME39, Probable pectinesterase/pectinesterase inhibitor 39 (O81415); PME18, Pectinesterase/pectinesterase inhibitor 18 (Q1JPL7); PME42, Probable pectinesterase/pectinesterase inhibitor 42 (Q1PEC0); PME28, Putative pectinesterase/pectinesterase inhibitor 28 (Q3E8Z8); PME54, Probable pectinesterase/pectinesterase inhibitor 54 (Q3E989); PME55, Probable pectinesterase 55 (Q3E9D3); PME30, Probable pectinesterase 30 (Q3EAY9); PME2, Pectinesterase 2 (Q42534); PME1, Pectinesterase 1 (Q43867); PME29, Probable pectinesterase 29 (Q4PSN0); PME66, Probable pectinesterase 66 (Q4PSQ5); PME56, Probable pectinesterase 56 (Q4PT34); VGDH2, Probable pectinesterase/pectinesterase inhibitor VGDH2 (Q5MFV6); PME5, Pectinesterase 5 (Q5MFV8; physiological direction left-to-right; experimental; PMID:15659637); PME13, Probable pectinesterase/pectinesterase inhibitor 13 (Q7Y201); PME19, Probable pectinesterase/pectinesterase inhibitor 19 (Q84JX1); PME36, Probable pectinesterase/pectinesterase inhibitor 36 (Q84R10); PPME1, Pectinesterase PPME1 (Q84WM7; physiological direction left-to-right; curator inference; PMID:16564517); PME21, Probable pectinesterase/pectinesterase inhibitor 21 (Q8GX86); PME23, Probable pectinesterase/pectinesterase inhibitor 23 (Q8GXA1); PME64, Probable pectinesterase/pectinesterase inhibitor 64 (Q8L7Q7); PME68, Probable pectinesterase 68 (Q8LPF3); PME41, Probable pectinesterase/pectinesterase inhibitor 41 (Q8RXK7); PME53, Probable pectinesterase 53 (Q8VYZ3); PME25, Probable pectinesterase/pectinesterase inhibitor 25 (Q94CB1); PME47, Probable pectinesterase/pectinesterase inhibitor 47 (Q9FF77); PME46, Probable pectinesterase/pectinesterase inhibitor 46 (Q9FF78); PME60, Probable pectinesterase/pectinesterase inhibitor 60 (Q9FHN4); PME59, Probable pectinesterase/pectinesterase inhibitor 59 (Q9FHN5); PME58, Probable pectinesterase/pectinesterase inhibitor 58 (Q9FJ21); PME61, Probable pectinesterase/pectinesterase inhibitor 61 (Q9FK05); PME63, Putative pectinesterase 63 (Q9FKF3); QRT1, Pectinesterase QRT1 (Q9FM79; experimental; PMID:16980565, PMID:9744097); PME67, Probable pectinesterase 67 (Q9LSP1); PME26, Putative pectinesterase/pectinesterase inhibitor 26 (Q9LUL8); PME31, Pectinesterase 31 (Q9LVQ0; experimental; PMID:18936961); PME51, Probable pectinesterase/pectinesterase inhibitor 51 (Q9LXD9); PME32, Probable pectinesterase/pectinesterase inhibitor 32 (Q9LXK7); PME50, Probable pectinesterase 50 (Q9LY17); PME49, Probable pectinesterase 49 (Q9LY18); PME48, Probable pectinesterase 48 (Q9LY19); PME35, Probable pectinesterase/pectinesterase inhibitor 35 (Q9LYT5); PME34, Probable pectinesterase/pectinesterase inhibitor 34 (Q9M3B0); PME22, Putative pectinesterase/pectinesterase inhibitor 22 (Q9M9W7); PME57, Putative pectinesterase 57 (Q9MAL0); PME24, Putative pectinesterase/pectinesterase inhibitor 24 (Q9SG77); PME11, Putative pectinesterase 11 (Q9SIJ9); PME16, Probable pectinesterase/pectinesterase inhibitor 16 (Q9SKX2); PME45, Putative pectinesterase/pectinesterase inhibitor 45 (Q9SMY6); PME44, Probable pectinesterase/pectinesterase inhibitor 44 (Q9SMY7); PME7, Probable pectinesterase/pectinesterase inhibitor 7 (Q9SRX4); PME33, Probable pectinesterase/pectinesterase inhibitor 33 (Q9STY3); PME15, Probable pectinesterase 15 (Q9ZQA3); PME14, Putative pectinesterase 14 (Q9ZQA4)
- Aspergillus nidulans (strain FGSC A4 / ATCC 38163 / CBS 112.46 / NRRL 194 / M139) (Emericella nidulans): pmeA, Pectinesterase A (Q5B7U0; experimental; PMID:16844780)
- Citrus sinensis (Sweet orange) (Citrus aurantium var. sinensis): PECS-1.1, Pectinesterase 1 (O04886); PECS-2.1, Pectinesterase 2 (O04887); Pectinesterase 3 (P83948; experimental; PMID:9821684)
- Dickeya dadantii (strain 3937) (Erwinia chrysanthemi (strain 3937)): pemA, Pectinesterase A (P0C1A9; experimental; PMID:17717531, PMID:8370537); pemB, Pectinesterase B (Q47474; experimental; PMID:8830237)
- Ficus pumila var. awkeotsang (Jelly fig) (Ficus awkeotsang): Pectinesterase/pectinesterase inhibitor (P83947; experimental; PMID:11982420, PMID:16667199)
- Olea europaea (Common olive): Pectinesterase 2 (B2VPR8); Pectinesterase 1 (D8VPP5; experimental; PMID:20491902)
- Sitophilus oryzae (Rice weevil) (Curculio oryzae): CE8-1, Pectinesterase (E7CIP7; experimental; PMID:16341253)
- Aspergillus aculeatus: pme1, Pectinesterase (Q12535)
- Aspergillus fischeri (strain ATCC 1020 / DSM 3700 / CBS 544.65 / FGSC A1164 / JCM 1740 / NRRL 181 / WB 181) (Neosartorya fischeri): pmeA, Probable pectinesterase A (A1DBT4)
- Aspergillus flavus (strain ATCC 200026 / FGSC A1120 / IAM 13836 / NRRL 3357 / JCM 12722 / SRRC 167): pmeA, Probable pectinesterase A (B8NPS7)
- Aspergillus fumigatus (strain ATCC MYA-4609 / CBS 101355 / FGSC A1100 / Af293) (Neosartorya fumigata): pmeA, Probable pectinesterase A (Q4WBT5)
- Aspergillus fumigatus (strain CBS 144.89 / FGSC A1163 / CEA10) (Neosartorya fumigata): pmeA, Probable pectinesterase A (B0Y9F9)
- Aspergillus niger: pme1, Pectinesterase (P17872)
- Aspergillus niger (strain ATCC MYA-4892 / CBS 513.88 / FGSC A1513): pmeA, Probable pectinesterase A (A2QK82)
- Aspergillus oryzae (strain ATCC 42149 / RIB 40) (Yellow koji mold): pmeA, Probable pectinesterase A (Q2UBD9)
- Brassica campestris (Field mustard): Pectinesterase/pectinesterase inhibitor (Q42608)
- Brassica napus (Rape): BP19, Probable pectinesterase/pectinesterase inhibitor (P41510)
- Capsicum annuum var. annuum (Red pepper): Pectinesterase (P86075; by similarity)
- Capsicum chinense (Scotch bonnet) (Bonnet pepper): Pectinesterase (P86085; by similarity)
- Daucus carota (Wild carrot): Pectinesterase (P83218)
- Dickeya chrysanthemi (Pectobacterium chrysanthemi) (Erwinia chrysanthemi): pemA, Pectinesterase A (P0C1A8)
- Medicago sativa (Alfalfa): Pectinesterase/pectinesterase inhibitor (Q42920)
- Parthenium hysterophorus (Santa Maria feverfew): Pectinesterase (C0HMB4; by similarity)
- Pectobacterium parmentieri: pemB, Pectinesterase B (P55743)
- Petunia integrifolia (Violet-flowered petunia) (Salpiglossis integrifolia): PPE1, Pectinesterase (Q43043)
- Phaseolus vulgaris (Kidney bean) (French bean): MPE3, Pectinesterase 3 (Q43111)
- Prunus persica (Peach) (Amygdalus persica): Pectinesterase/pectinesterase inhibitor PPE8B (Q43062)
- Ralstonia nicotianae (strain ATCC BAA-1114 / GMI1000) (Ralstonia solanacearum): pme, Pectinesterase (P58601)
- Ralstonia solanacearum (Pseudomonas solanacearum): pme, Pectinesterase (P24791)
- Solanum lycopersicum (Tomato) (Lycopersicon esculentum): PME2.1, Pectinesterase 2.1 (P09607); PME1.9, Pectinesterase 1 (P14280); PMEU1, Pectinesterase/pectinesterase inhibitor U1 (Q43143); PME2.2, Pectinesterase 2.2 (Q96575); PME3, Pectinesterase 3 (Q96576)

Literature: PMID:17932919, PMID:16748520, PMID:13605988
